Glycosphingolipids
==================

SwissLipids class SLM:000399813.
Abbreviation: Glyco-SL
Parent class: Sphingolipids
ChEBI: CHEBI:24402
Subclasses: Hexosyl ceramide; Dihexosyl ceramide; Sulfoglycosphingolipid; Ganglioside; Globoside; Isogloboside
Lipid structures in the class: 1